Reaction: acetyl-CoA (MNXM1104266) + H(+) (MNXM1) + a malonyl-[acp] (MNXM731939) = CO2 (MNXM13) + CoA (MNXM727276) + O-(S-3-oxobutanoylpantetheine-4'-phosphoryl)-L-serine residue (MNXM727387)
Mass and charge balanced.
Compounds:
- acetyl-CoA (MNXM1104266; chebi:57288), C23H34N7O17P3S, charge -4, SMILES CC(=O)SCCNC(=O)CCNC(=O)[C@H](O)C(C)(C)COP(=O)([O-])OP(=O)([O-])OC[C@H]1O[C@@H](N2C=NC3=C2N=CN=C3N)[C@H](O)[C@@H]1OP(=O)([O-])[O-]
- H(+) (MNXM1; mnx:PROTON), H, charge 1, SMILES [H+]
- a malonyl-[acp] (MNXM731939; metacycM:MALONYL-ACP), C17H26N3O11PS*2, charge -2, SMILES [*]N[C@@H](COP(=O)([O-])OCC(C)(C)[C@@H](O)C(=O)NCCC(=O)NCCSC(=O)CC(=O)[O-])C([*])=O
- CO2 (MNXM13; chebi:16526), CO2, charge 0, SMILES O=C=O
- CoA (MNXM727276; chebi:57287), C21H32N7O16P3S, charge -4, SMILES CC(C)(COP(=O)([O-])OP(=O)([O-])OC[C@H]1O[C@@H](N2C=NC3=C2N=CN=C3N)[C@H](O)[C@@H]1OP(=O)([O-])[O-])[C@@H](O)C(=O)NCCC(=O)NCCS
- O-(S-3-oxobutanoylpantetheine-4'-phosphoryl)-L-serine residue (MNXM727387; chebi:78450), C18H29N3O10PS*2, charge -1, SMILES [*]N[C@@H](COP(=O)([O-])OCC(C)(C)[C@@H](O)C(=O)NCCC(=O)NCCSC(=O)CC(C)=O)C([*])=O

The same reaction in each source database:
- MetaCyc: acetyl-CoA + a malonyl-[acp] + H+ => an acetoacetyl-[acp] + coenzyme A + CO2

Names: beta-ketoacyl-[acyl-carrier-protein] synthase III
EC numbers: 2.3.1.180 (beta-ketoacyl-[acyl-carrier-protein] synthase III)
Source identifiers: MetaCyc 2.3.1.180-RXN
MetaNetX MNXR145329
